Reaction: (9Z)-octadecenoyl-CoA + H2O = (9Z)-octadecenoate + H(+) + CoA
Mass and charge balanced.

The same reaction in each source database:
- BiGG: Coenzyme A + H+ + Octadecenoate (n-C18:1) = H2O H2O + Octadecenoyl-CoA (n-C18:1CoA)
- KEGG: Oleoyl-CoA + H2O <=> CoA + (9Z)-Octadecenoic acid
- MetaCyc: oleoyl-CoA + H2O => H+ + oleate + coenzyme A
- Rhea: (9Z)-octadecenoyl-CoA + H2O = (9Z)-octadecenoate + CoA + H(+)
- SABIO-RK: H2O + Oleoyl-CoA = Coenzyme A + Oleate
- ModelSEED: H2O + Oleoyl-CoA = CoA + H+ + Oleate
- ModelSEED: H2O + cis-octadec-9-enoyl-coa = CoA + H+ + Oleate
- ModelSEED: H2O + Oleoyl-CoA = CoA + H+ + octadecenoate (18:1(9Z))
- VMH: Water + Octadecenoyl-CoA (n-C18:1CoA) => h + Coenzyme A + octadecenoate (n-C18:1)

Names: Fatty-acid-CoA thioesterase (octadecenoate); FACOAE181; oleoyl-CoA hydrolase; Oleoyl-CoA hydrolase; R08176; RXN-9666.c; acyl-coa thiolase (c18:1(c9)); RXN-9666.m; RXN-9666.x; rxn1400_x; fatty-acyl-CoA hydrolase (18:1(9Z)); R_FACOAE1819Z; RXN-9666.r; acetyl-CoA C-acetyltransferase; palmitoyl-CoA hydrolase; acyl-CoA hydrolase; palmitoyl-protein hydrolase
EC numbers: 2.3.1.9 (acetyl-CoA C-acetyltransferase); 3.1.2; 3.1.2.-; 3.1.2.2 (palmitoyl-CoA hydrolase); 3.1.2.20 (acyl-CoA hydrolase); 3.1.2.22 (palmitoyl-protein hydrolase)
Source identifiers: BiGG FACOAE181, BiGG FACOAE181_cho, KEGG R08176, MetaCyc RXN-9666, Rhea 40139, SABIO-RK 6580, ModelSEED rxn11711, ModelSEED rxn12329, ModelSEED rxn25753, ModelSEED rxn25754, ModelSEED rxn33702, ModelSEED rxn34620, ModelSEED rxn37800, VMH FACOAE181, VMH RE3245C
MetaNetX MNXR180668
